Reaction: Coenzyme A + 3-Oxo-2-methylpalmitoyl-CoA <-> Propanoyl-CoA + Myristoyl-CoA (SABIO-RK)

Rattus norvegicus: acetyl-CoA C-acyltransferase (EC 2.3.1.16), Scp2 (P11915). Source: Substrate specificities of 3-oxoacyl-CoA thiolase A and sterol carrier protein 2/3-oxoacyl-CoA thiolase purified from normal rat liver peroxisomes. Sterol carrier protein 2/3-oxoacyl-CoA thiolase is involved in the metabolism of 2-methyl-branched fatty acids and bile acid intermediates (PMID 9325339).
  - 3-Oxo-2-methylpalmitoyl-CoA + Coenzyme A => Propanoyl-CoA + Myristoyl-CoA; tissue liver; rate law Substrate inhibition; pH 8, 25 °C; Km(3-Oxo-2-methylpalmitoyl-CoA) 3e-06 M, concentration(3-Oxo-2-methylpalmitoyl-CoA) 0 to 2e-05 M, concentration(Coenzyme A) 6e-05 M, Vmax 0.0006333 katal g^-1
  - Coenzyme A + 3-Oxo-2-methylpalmitoyl-CoA => Myristoyl-CoA + Propanoyl-CoA; tissue liver; rate law Michaelis-Menten; pH 8, 25 °C; Km(Coenzyme A) 1.7e-06 M, concentration(Coenzyme A) 0 to 6e-05 M, concentration(3-Oxo-2-methylpalmitoyl-CoA) 1e-05 M